EC 2.5.1.31: ditrans,polycis-undecaprenyl-diphosphate synthase [(2E,6E)-farnesyl-diphosphate specific] (BRENDA) (part 6 of 7)
Reaction: (2E,6E)-farnesyl diphosphate + 8 isopentenyl diphosphate = 8 diphosphate + ditrans,octacis-undecaprenyl diphosphate
Ki in Bacillus subtilis: 0.0054 mM for (2Z,6E,10E)-4-methyl-geranylgeranyl diphosphate (potent competitive inhibitor against (2Z,6E,10E)-geranylgeranyl diphosphate, 37°C, pH 37°C) [Ohnuma 1989]; 0.0058 mM for (2Z,6E,10E)-4-methyl-geranylgeranyl diphosphate (noncompetitive inhibitor against isopentenyl diphosphate, 37°C, pH 37°C) [Ohnuma 1989]; 0.008 mM for (2E,6E,10E)-4-methylfarnesyl diphosphate (competitive inhibitor against (2Z,6E,10E)-geranylgeranyl diphosphate, 37°C, pH 37°C) [Ohnuma 1989]; 0.041 mM for (E)-3-methyl-3-pentenyl diphosphate (calculated against isopentenyl diphosphate, 37°C, pH 37°C) [Ohnuma 1989]; 0.075 mM for (E)-3-methyl-3-pentenyl diphosphate (calculated against (2Z,6E,10E)-geranylgeranyl diphosphate, 37°C, pH 37°C) [Ohnuma 1989]
IC50 in Bacillus subtilis: 0.00005 mM for MAC-0547630 (pH and temperature not specified in the publication) [Czarny 2016]; 0.00005 mM for 7-(azepan-1-yl)-3-(4-fluorophenyl)-5-methylpyrazolo[1,5-a]pyrimidine (pH and temperature not specified in the publication, mutant enzyme Y246D) [Czarny 2016]; 0.0013 mM for MAC-0588238 (pH and temperature not specified in the publication) [Czarny 2016]; 0.0013 mM for 4-(benzyloxy)-3-bromo-5-methoxy-N-[(oxolan-2-yl)methyl]benzamide (pH and temperature not specified in the publication, mutant enzyme Y246D) [Czarny 2016]; 0.00139 mM for 2,6-bis(5-bromo-2-hydroxyphenyl)-3,5-dimethylpiperidin-4-one (pH and temperature not specified in the publication, mutant enzyme Y246D) [Czarny 2016]; 0.0016 mM for 7-(azepan-1-yl)-3-(4-fluorophenyl)-5-methylpyrazolo[1,5-a]pyrimidine (pH and temperature not specified in the publication, mutant enzyme Y246D) [Czarny 2016]; 0.00622 mM for MAC-0557874 (pH and temperature not specified in the publication) [Czarny 2016]; 0.00622 mM for 2,6-bis(5-bromo-2-hydroxyphenyl)-3,5-dimethylpiperidin-4-one (pH and temperature not specified in the publication, mutant enzyme Y246D) [Czarny 2016]; 0.01166 mM for 3-ethoxy-2-methyl-6-(4-phenyl-1H-pyrazol-3-yl)phenol (pH and temperature not specified in the publication, mutant enzyme Y246D) [Czarny 2016]; 0.038 mM for 4-(benzyloxy)-3-bromo-5-methoxy-N-[(oxolan-2-yl)methyl]benzamide (pH and temperature not specified in the publication, mutant enzyme Y246D) [Czarny 2016]; 0.042 mM for 2,6-bis(5-bromo-2-hydroxyphenyl)-3,5-dimethylpiperidin-4-one (pH and temperature not specified in the publication, mutant enzyme Y246D) [Czarny 2016]; 0.0429 mM for MAC-0602693 (pH and temperature not specified in the publication) [Czarny 2016]; 0.0429 mM for 1-[3-fluoro-4-(4-[[2-(thiophen-2-yl)-1,3-thiazol-4-yl]methyl]piperazin-1-yl)phenyl]ethan-1-one (pH and temperature not specified in the publication, mutant enzyme Y246D) [Czarny 2016]
KM in Bacillus subtilis: 0.0091 mM for (2E,6E)-farnesyl diphosphate (pH 8.5, 37°C) [Takahashi 1982]; 0.0091 mM for (E,E)-farnesyl diphosphate (pH 8.5, 37°C) [Takahashi 1982]; 0.0093 mM for (2E,6E,10E)-geranylgeranyl diphosphate (pH 8.5, 37°C) [Takahashi 1982]; 0.0093 mM for (E,E,E)-geranylgeranyl diphosphate (pH 8.5, 37°C) [Takahashi 1982]; 0.0154 mM for (2Z,6E,10E)-geranylgeranyl diphosphate (pH 8.5, 37°C) [Takahashi 1982]; 0.0154 mM for (Z,E,E)-Geranylgeranyl diphosphate (pH 8.5, 37°C) [Takahashi 1982]; 0.0189 mM for (Z,E)-farnesyl diphosphate (pH 8.5, 37°C) [Takahashi 1982]; 0.0267 mM for neryl diphosphate (pH 8.5, 37°C) [Takahashi 1982]; 0.0526 mM for (Z,Z,E,E)-farnesylgeranyl diphosphate (pH 8.5, 37°C) [Takahashi 1982]; 0.0526 mM for (2Z,6Z,10E,14E)-farnesylgeranyl diphosphate (pH 8.5, 37°C) [Takahashi 1982]; 0.0588 mM for (Z,E,E,E)-farnesylgeranyl diphosphate (pH 8.5, 37°C) [Takahashi 1982]; 0.0588 mM for (2Z,6E,10E,14E)-farnesylgeranyl diphosphate (pH 8.5, 37°C) [Takahashi 1982]; 0.0091 mM for (E,E)-farnesyl diphosphate [Allen 1985]; 0.0085 mM for isopentenyl diphosphate (37°C, pH 37°C) [Ohnuma 1989]; 0.0089 mM for (2Z,6E,10E)-geranylgeranyl diphosphate (37°C, pH 37°C) [Ohnuma 1989]
Specific activity in Bacillus subtilis: 0.000424 µmol/min/mg [Takahashi 1982]; 0.000424 µmol/min/mg (pH 8.5, 37°C) [Takahashi 1982]
Function in Bacillus subtilis: malfunction (naturally occurring mutation T86I confers resistance to bacitracin and scandium in Bacillus subtilis mutants) [Inaoka 2012]; overexpression of the wild-type uppS gene results in increased susceptibilities to both scandium and bacitracin, which prevents cell wall synthesis by inhibiting the dephosphorylation of undecaprenyl diphosphate, in addition to enhanced amylase production. Accumulation of undecaprenyl diphosphate renders cells more susceptible to rare earth elements [Inaoka 2012]; malfunction (the uppS1 mutation increases resistance to vancomycin, fosfomycin, and D-cycloserine in wild-type cells, but this effect is greatly reduced or eliminated in a sigmaM mutant background. Incomplete inhibition of UppS function may lead to increased resistance to some cell wall-active antibiotics. Phenotype, overview) [Lee 2013]
Variants in Bacillus subtilis: T86I (construction of strain TI392, with resistance to bacitracin, from strain YO-005, which is also modified with the mutation from strain SC26, conferring resistance to scandium, in Bacillus subtilis mutants) [Inaoka 2012]; gene uppS1 contains a single-point mutation in the ribosome-binding site of the uppS gene. The uppS1 allele is sufficient to confer low-level vancomycin resistance and causes reduced UppS translation. The decreased level of UppS renders Bacillus subtilis slightly more susceptible to many late-acting cell wall antibiotics, including beta-lactams, but significantly more resistant to fosfomycin and D-cycloserine, antibiotics that interfere with the very early steps of cell wall synthesis. The uppS1 allele leads to slightly elevated expression of the sigmaM regulon, possibly helping to compensate for the stress caused by a decrease in UPP levels [Lee 2013]
Subunits in Bacillus subtilis: homodimer [Czarny 2016]
Molecular weight in Bacillus subtilis: 57000 Da (gel filtration) [Takahashi 1982]; 85000 Da (gel filtration) [Takahashi 1982]
pH optimum in Bacillus subtilis: 8.5 [Takahashi 1982, Allen 1985]; 8.5 (assay at) [Takahashi 1982, Ohnuma 1989]
Temperature optimum in Bacillus subtilis: 37 °C (assay at) [Takahashi 1982, Ohnuma 1989]
Storage in Bacillus subtilis: 0°C, 24 h, 56% loss of activity, partially purified enzyme [Takahashi 1982]
Cloning in Bacillus subtilis: gene uppS1 containing a single-point mutation in the ribosome-binding site of the uppS gene, resulting in mutant strain HB13564, genotyping, DNA and amino acid sequence determination and analysis [Lee 2013]
Purification in Bacillus subtilis: partial [Takahashi 1982]; partially purified [Takahashi 1982]
Application in Bacillus subtilis: drug development (enzyme UppS is an attractive antibacterial target, but incomplete inhibition of UppS function may lead to increased resistance to some cell wall-active antibiotics) [Lee 2013]
Names used in Bacillus subtilis: undecaprenyl pyrophosphate synthetase [Takahashi 1982]; undecaprenyl diphosphate synthase [Ohnuma 1989, Czarny 2016]; undecaprenyl pyrophosphate synthase [Inaoka 2012, Lee 2013]; UPPs [Lee 2013, Czarny 2016]

Protein in Lactiplantibacillus plantarum: uppS (Q88VJ8) (ATCC 8014; uppS (Q88VJ8): ATCC 8014) [Muth 1984]; ATCC 8014 [Allen 1985]; studied in [Keenan 1974, Baba 1984, Allen 1976, Baba 1978, Allen 1977]
Natural substrates and products in Lactiplantibacillus plantarum: involved in the biosynthesis of long-chain polyprenyl diphosphate required as a carbohydrate carrier in the biosynthesis of a variety of bacterial cell envelope components [Allen 1985]
Substrates and products in Lactiplantibacillus plantarum: (2E,6E)-farnesyl diphosphate + 8 isopentenyl diphosphate -> 8 diphosphate + ditrans,octacis-undecaprenyl diphosphate (trans,trans-farnesyl diphosphate; product: C55 polyprenyl diphosphate with isoprene residues with cis stereochemistry) [Muth 1984]; isopentenyl diphosphate + farnesyl diphosphate -> C55-polyprenyl diphosphate + C50-polyprenyl diphosphate + diphosphate (trans,trans-farnesyl diphosphate; product: C55 polyprenyl diphosphate with isoprene residues with cis stereochemistry) [Muth 1984]; isopentenyl diphosphate + farnesyl diphosphate -> C55-polyprenyl diphosphate + C50-polyprenyl diphosphate + diphosphate (trans,trans-farnesyl diphosphate and cis,trans-farnesyl diphosphate) [Allen 1985]; isopentenyl diphosphate + farnesyl diphosphate -> C55-polyprenyl diphosphate + C50-polyprenyl diphosphate + diphosphate (trans,trans-farnesyl diphosphate) [Allen 1985]; isopentenyl diphosphate + geranyl diphosphate -> C55-polyprenyl diphosphate + C50-polyprenyl diphosphate + diphosphate [Allen 1985]; isopentenyl diphosphate + geranylgeranyl diphosphate -> C55-polyprenyl diphosphate + C50-polyprenyl diphosphate + diphosphate (trans,trans,trans-geranylgeranyl diphosphate) [Allen 1985]; isopentenyl diphosphate + geranylneryl diphosphate -> ? (cis,trans,trans-geranylneryl diphosphate) [Allen 1985]; isopentenyl diphosphate + neryl diphosphate -> C55-polyprenyl diphosphate + C50-polyprenyl diphosphate + diphosphate [Allen 1985]; isopentenyl diphosphate + farnesyl diphosphate -> C55-polyprenyl diphosphate + C50-polyprenyl diphosphate + diphosphate (product: major products are undecaprenol and probably a longer chain polyprenol) [Keenan 1974]; isopentenyl diphosphate + (E,E)-(2-diazo-3-trifluoropropionyloxy)geranyl diphosphate -> (E,E)-(2-diazo-3-trifluoropropionyloxy)polyprenyl diphosphate + diphosphate (47% of the activity with trans,trans-farnesyl diphosphate) [Baba 1984]; isopentenyl diphosphate + farnesyl diphosphate -> C55-polyprenyl diphosphate + C50-polyprenyl diphosphate + diphosphate [Baba 1984, Allen 1977]; isopentenyl diphosphate + dimethylallyl diphosphate -> ? (2% of the activity with farnesyl diphosphate) [Allen 1976]; isopentenyl diphosphate + farnesyl diphosphate -> C55-polyprenyl diphosphate + C50-polyprenyl diphosphate + diphosphate (farnesyl diphosphate with mixed stereochemistry or trans,trans stereochemistry; product: C55-polyprenyl diphosphate is the major product) [Allen 1976]; isopentenyl diphosphate + geranyl diphosphate -> C55-polyprenyl diphosphate + C50-polyprenyl diphosphate + diphosphate (about 20% of the activity with farnesyl diphosphate; product: C55-polyprenyl diphosphate is the major product) [Allen 1976]
Substrates and products in Lactiplantibacillus plantarum: isopentenyl diphosphate + geranylgeranyl diphosphate -> C55-polyprenyl diphosphate + C50-polyprenyl diphosphate + diphosphate [Allen 1976]; (Z,E)-geranylgeranyl diphosphate + isopentenyl diphosphate -> ? [Baba 1978]; isopentenyl diphosphate + farnesyl diphosphate -> C55-polyprenyl diphosphate + C50-polyprenyl diphosphate + diphosphate (cis,trans-farnesyl diphosphate; product: C55-compound is formed as major product from trans,trans-farnesyl diphosphate, the C50-compound is formed as the major product from cis,trans-farnesyl diphosphate) [Baba 1978]; isopentenyl diphosphate + farnesyl diphosphate -> C55-polyprenyl diphosphate + C50-polyprenyl diphosphate + diphosphate (trans,trans-farnesyl diphosphate; product: C55-compound is formed as major product from trans,trans-farnesyl diphosphate, the C50-compound is formed as the major product from cis,trans-farnesyl diphosphate) [Baba 1978]; isopentenyl diphosphate + geranyl diphosphate -> C55-polyprenyl diphosphate + C50-polyprenyl diphosphate + diphosphate (product: the C50-compound is the major product) [Baba 1978]; isopentenyl diphosphate + geranylgeranyl diphosphate -> C55-polyprenyl diphosphate + C50-polyprenyl diphosphate + diphosphate (trans,trans,trans-geranylgeranyl diphosphate and cis,trans,trans-geranylgeranyl diphosphate; product: the C55-compound is formed as major product) [Baba 1978]; isopentenyl diphosphate + neryl diphosphate -> C55-polyprenyl diphosphate + C50-polyprenyl diphosphate + diphosphate (product: the C50-compound is the major product) [Baba 1978]
Metals and ions in Lactiplantibacillus plantarum: K+ (stimulates in presence of Mg2+) [Muth 1984, Allen 1985]; Mg2+ (required) [Muth 1984]; Mn2+ [Muth 1984]; Na+ (stimulates in presence of Mg2+) [Muth 1984, Allen 1985]; NH4+ (stimulates in presence of Mg2+) [Muth 1984, Allen 1985]; Co2+ (divalent cation required) [Allen 1985]; Co2+ (enzyme is equally stimulated by 0.2 mM Mg2+, 0.2 mM Co2+ or 0.1 mM Mn2+) [Allen 1985]; Mg2+ (divalent cation required) [Allen 1985]; Mg2+ (enzyme is equally stimulated by 0.2 mM Mg2+, 0.2 mM Co2+ or 0.1 mM Mn2+) [Allen 1985]; Mn2+ (enzyme is equally stimulated by 0.2 mM Mg2+, 0.2 mM Co2+ or 0.1 mM Mn2+) [Allen 1985]; Zn2+ [Allen 1985]; Co2+ (maximal stimulation at 0.1-0.3 mM) [Allen 1976]; Mg2+ (maximal stimulation at 0.1-0.3 mM) [Allen 1976]; Mn2+ (effective in stimulation at 0.05-0.1 mM) [Allen 1976]; Zn2+ (maximal stimulation at 0.1-0.3 mM) [Allen 1976]
Activators (+) in Lactiplantibacillus plantarum: cardiolipin (Lactobacillus plantarum, Escherichia coli, and bovine cardiolipin. Good activator in absence of detergent) [Allen 1985]; cetyl sulfate (half-maximal activation at 0.04 mM) [Allen 1985]; deoxycholate (half-maximal activation at 0.33 mM) [Allen 1985]; Dodecyl sulfate (half-maximal activation at 0.075 mM) [Allen 1985]; oleic acid (good activator in absence of detergent) [Allen 1985]; phosphatidic acid (from egg, good activator in absence of detergent) [Allen 1985, Allen 1977]; Triton X-100 (half-maximal activation at 3.4 mM) [Allen 1985]; Triton X-100 (activates) [Keenan 1974, Allen 1976, Baba 1978]; Triton X-100 (requirement for Triton X-series detergents) [Keenan 1974]; Triton X-102 (stimulates) [Keenan 1974]; Triton X-114 (stimulates) [Keenan 1974]; Triton X-45 (stimulates) [Keenan 1974]; deoxycholate (maximal stimulation at 0.2% v/v or 4.8 mM) [Allen 1976]; cardiolipin (activates) [Baba 1978]; myristic acid (activates) [Baba 1978, Allen 1977]; trans,trans,trans-geranylgeranyl diphosphate (stimulates activity with farnesyl diphosphate as substrate) [Baba 1978]; trans,trans-farnesyl diphosphate (stimulates activity with farnesyl diphosphate as substrate) [Baba 1978]; capric acid (enhancement factor: 0.04 in absence of Triton X-100, 1.0 in presence of 0.1% Triton X-100) [Allen 1977]; cardiolipin (from bovine, enhancement factor: 0.8 in absence of Triton X-100, 0.1 in presence of 0.1% Triton X-100) [Allen 1977]; cetyl sulfate (activates) [Allen 1977]; deoxycholate (activates) [Allen 1977]; dipalmitoylphosphatidic acid (enhancement factor: 0.2 in absence of Triton X-100, 1.2 in presence of 0.1% Triton X-100) [Allen 1977]; Dodecyl sulfate (activates) [Allen 1977]; lauric acid (enhancement factor: 0.1 in absence of Triton X-100, 2.3 in presence of 0.1% Triton X-100) [Allen 1977]; myristic acid (enhancement factor: 0.2 in absence of Triton X-100, 2.1 in presence of 0.1% Triton X-100) [Allen 1977]; oleic acid (enhancement factor: 0.9 in absence of Triton X-100, 1.3 in presence of 0.1% Triton X-100) [Allen 1977]; palmitic acid (enhancement factor: 0.8 in absence of Triton X-100, 1.4 in presence of 0.1% Triton X-100) [Allen 1977]; phosphatidic acid (enhancement factor: 0.8 in absence of Triton X-100, 1.0 in presence of 0.1% Triton X-100) [Allen 1977]; phosphatidylserine (enhancement factor: 0.05 in absence of Triton X-100, 0.4 in presence of 0.1% Triton X-100) [Allen 1977]; stearic acid (enhancement factor: 0.07 in absence of Triton X-100, 0.8 in presence of 0.1% Triton X-100) [Allen 1977]
Inhibitors (-) in Lactiplantibacillus plantarum: 1,2-Cyclohexanedione [Muth 1984, Allen 1985]; Butanedione [Muth 1984, Allen 1985]; Phenylglyoxal [Muth 1984, Allen 1985]; iodoacetate [Allen 1985]; no inhibition by phosphate [Allen 1985, Keenan 1974]; EDTA [Keenan 1974]; Triton X-100 (inhibition at concentration above 1%) [Allen 1976]
KM in Lactiplantibacillus plantarum: 0.00013 mM for (2E,6E)-farnesyl diphosphate (pH 7.5, 35°C) [Muth 1984]; 0.00013 mM for (E,E)-farnesyl diphosphate (pH 7.5, 35°C) [Muth 1984, Allen 1985, Baba 1984]; 0.00192 mM for isopentenyl diphosphate (pH 7.5, 35°C) [Muth 1984, Allen 1985, Baba 1984]; 0.00017 mM for (E,E)-(2-Diazo-3-trifluoropropionyloxy)geranyl diphosphate (pH 7.5, 35°C) [Baba 1984]; 0.0032 mM for geranyl diphosphate (pH 7.5, 35°C) [Baba 1978]; 0.014 mM for isopentenyl diphosphate (pH 7.5, 35°C) [Baba 1978]; 0.032 mM for neryl diphosphate (pH 7.5, 35°C) [Baba 1978]; 0.037 mM for (E,E,E)-geranylgeranyl diphosphate (pH 7.5, 35°C) [Baba 1978]; 0.103 mM for (E,E)-farnesyl diphosphate (pH 7.5, 35°C) [Baba 1978]; 0.134 mM for (Z,E,E)-Geranylgeranyl diphosphate (pH 7.5, 35°C) [Baba 1978]; 0.305 mM for (Z,E)-farnesyl diphosphate (pH 7.5, 35°C) [Baba 1978]
Localisation in Lactiplantibacillus plantarum: soluble [Keenan 1974, Allen 1977]
Subunits in Lactiplantibacillus plantarum: dimer (2 * 30000, SDS-PAGE) [Muth 1984, Allen 1985]
Molecular weight in Lactiplantibacillus plantarum: 30000 Da (2 * 30000, SDS-PAGE) [Muth 1984, Allen 1985]; 56000 Da (gel filtration, sucrose density gradient centrifugation) [Muth 1984, Allen 1985]; 52000-58000 Da (sucrose density gradient centrifugation) [Allen 1985]; 53000-60000 Da (gel filtration) [Allen 1985, Allen 1976]
pH optimum in Lactiplantibacillus plantarum: 7.5 (and a second optimum at pH 10.2, that is 40% of the optimum at pH 7.5) [Allen 1985, Allen 1976]; 10.2 (and a second optimum at pH 7.5 that is higher than the optimum at pH 10.2) [Allen 1985, Allen 1976]
Temperature optimum in Lactiplantibacillus plantarum: 35-45 °C [Allen 1976]
pI in Lactiplantibacillus plantarum: 5.1 [Muth 1984]
Stability in Lactiplantibacillus plantarum: inactivation by irradiation with UV light in presence of (E,E)-(2-diazo-3-trifluoropropionyloxy)geranyl diphosphate, (E,E)-farnesyl diphosphate protects, isopentenyl diphosphate and Mg2+ are required for inactivation in presence of the photolabile substrate [Baba 1984]
Purification in Lactiplantibacillus plantarum: partial [Keenan 1974, Allen 1976]

Protein in Helicobacter pylori: uppS (P55984) [Kuo 2008]
Substrates and products in Helicobacter pylori: (2E,6E)-farnesyl diphosphate + 8 isopentenyl diphosphate -> 8 diphosphate + ditrans,octacis-undecaprenyl diphosphate [Kuo 2008]; (2E,6E)-farnesyl diphosphate + isopentenyl diphosphate -> diphosphate + ditrans,polycis-undecaprenyl diphosphate [Kuo 2008]; farnesyl diphosphate + isopentenyl diphosphate -> diphosphate + di-trans-poly-cis-undecaprenyl diphosphate [Kuo 2008]
Inhibitors (-) in Helicobacter pylori: 3-[5-(5,6-dihydrobenzimidazo[1,2-c]quinazolin-6-yl)-2,5-dihydrofuran-2-yl]benzenesulfonamide (i.e. HTS04781, crystallization data. The sulfonamide group forms H-bonds with Gly16 and Arg26 and the N atom in the tetracyclic ring is hydrogen bound to the main chain of Met12. Extensive hydrophobic interactions are found between the tetracyclic ring with the surrounding residues including Met12, His30, Gly33 and Val34) [Kuo 2008]; virtual screening of inhibitors from a library of 58635 compounds performed [Kuo 2008]; N,N'-bis(6-chloro-1,3-benzothiazol-2-yl)methanedisulfonamide (i.e. BTB06061, crystallization data. The sulfur atom in the thiazole ring of BTB06061 may form H-bonds with Asn15 and His30 while the SO2 group is hydrogen bound with Met12. The aromatic rings of BTB06061 form hydrophobic interactions with the surrounding hydrophobic residues, including Val34, Leu37, Ala56 and Tyr79) [Kuo 2008]
IC50 in Helicobacter pylori: 0.35 mM for N,N'-bis(6-chloro-1,3-benzothiazol-2-yl)methanedisulfonamide (pH 7.5) [Kuo 2008]; 0.35 mM for N,N'-bis(6-chloro-1,3-benzothiazol-2-yl)methanedisulfonamide (IC50 value of this compound is equal against the C234A mutant and wild-type) [Kuo 2008]; 0.35 mM for N,N'-bis(6-chloro-1,3-benzothiazol-2-yl)methanedisulfonamide (pH 7.5, temperature not specified in the publication) [Kuo 2008]; 0.362 mM for 3-[5-(5,6-dihydrobenzimidazo[1,2-c]quinazolin-6-yl)-2,5-dihydrofuran-2-yl]benzenesulfonamide (pH 7.5) [Kuo 2008]; 0.362 mM for 3-[5-(5,6-dihydrobenzimidazo[1,2-c]quinazolin-6-yl)-2,5-dihydrofuran-2-yl]benzenesulfonamide (IC50 value of this compound is equal against the C234A mutant and wild-type) [Kuo 2008]; 0.362 mM for 3-[5-(5,6-dihydrobenzimidazo[1,2-c]quinazolin-6-yl)-2,5-dihydrofuran-2-yl]benzenesulfonamide (pH 7.5, temperature not specified in the publication) [Kuo 2008]
KM in Helicobacter pylori: 0.00011 mM for (2E,6E)-farnesyl diphosphate (wild-type) [Kuo 2008]; 0.00011 mM for farnesyl diphosphate (wild-type, pH 7.5) [Kuo 2008]; 0.00011 mM for (2E,6E)-farnesyl diphosphate (wild type, pH 7.5, temperature not specified in the publication) [Kuo 2008]; 0.00015 mM for farnesyl diphosphate (mutant C234A, pH 7.5) [Kuo 2008]; 0.00015 mM for (2E,6E)-farnesyl diphosphate (mutant C234A) [Kuo 2008]; 0.00015 mM for (2E,6E)-farnesyl diphosphate (mutant C234A, pH 7.5, temperature not specified in the publication) [Kuo 2008]; 0.0092 mM for isopentenyl diphosphate (wild-type) [Kuo 2008]; 0.0092 mM for isopentenyl diphosphate (wild-type, pH 7.5) [Kuo 2008]; 0.0092 mM for (2E,6E)-farnesyl diphosphate (wild type, pH 7.5, temperature not specified in the publication) [Kuo 2008]; 0.0096 mM for isopentenyl diphosphate (mutant C234A, pH 7.5) [Kuo 2008]; 0.0096 mM for isopentenyl diphosphate (mutant C234A) [Kuo 2008]; 0.0096 mM for (2E,6E)-farnesyl diphosphate (mutant C234A, pH 7.5, temperature not specified in the publication) [Kuo 2008]
kcat in Helicobacter pylori: 0.2 s-1 for farnesyl diphosphate (mutant C234A, pH 7.5) [Kuo 2008]; 0.2 s-1 for isopentenyl diphosphate (mutant C234A, co-substrate: farnesyl diphosphate) [Kuo 2008]; 0.2 s-1 for (2E,6E)-farnesyl diphosphate (mutant C234A, co-substrate: isopentenyl diphosphate) [Kuo 2008]; 0.2 s-1 for (2E,6E)-farnesyl diphosphate (mutant C234A, pH 7.5, temperature not specified in the publication) [Kuo 2008]; 0.22 s-1 for farnesyl diphosphate (wild-type, pH 7.5) [Kuo 2008]; 0.22 s-1 for isopentenyl diphosphate (wild-type, co-substrate: farnesyl diphosphate) [Kuo 2008]; 0.22 s-1 for (2E,6E)-farnesyl diphosphate (wild-type, co-substrate: isopentenyl diphosphate) [Kuo 2008]; 0.22 s-1 for (2E,6E)-farnesyl diphosphate (wild type, pH 7.5, temperature not specified in the publication) [Kuo 2008]
Variants in Helicobacter pylori: C234A (kinetic data similar to wild-type. Crystallization data) [Kuo 2008]; C234A (C234A UPPS mutant is crystallized using the hanging drop method, C234A has unchanged kinetic properties compared to wild-type) [Kuo 2008]; C234A (site-directed mutagenesis, mutation to prevent intramolecular disulfide bond formed during the long period of crystallization process) [Kuo 2008]
Subunits in Helicobacter pylori: dimer (crystal structure) [Kuo 2008]; dimer (each subunit contains a catalytic domain and a pairing domain) [Kuo 2008]
pH optimum in Helicobacter pylori: 7.5 (assay at) [Kuo 2008]
Crystal structure in Helicobacter pylori: C234A UPPS mutant to prevent intra-molecular disulfide bond formed during the long period of crystallization process is crystallized using the hanging drop method. The protein is a dimer and each subunit contains a catalytic domain and a pairing domain. Two subunits are tightly associated through the central beta-sheet and a pair of long alpha-helices. Helicobacter pylori UPPS has a 1.5-turn shorter alpha5 helix in the dimer interface. This may weaken the dimer formation for Helicobacter pylori UPPS. The catalytic domain is composed of six beta-strands and four beta-helices and the central tunnel-shaped active site is surrounded by 2 alpha-helices and 4 beta-strands [Kuo 2008]; crystal structure of Helicobacter pylori UPPS and mutant by hanging drop method [Kuo 2008]; in complex with farnesyl diphosphate. Virtual screening of inhibitors from a library of 58,635 compounds, modelling of inhibitors N,N'-bis(6-chloro-1,3-benzothiazol-2-yl)methanedisulfonamide and 3-[5-(5,6-dihydrobenzimidazo[1,2-c]quinazolin-6-yl)-2,5-dihydrofuran-2-yl]benzenesulfonamide into structure [Kuo 2008]
Cloning in Helicobacter pylori: expressed in Escherichia coli [Kuo 2008]; expression in Escherichia coli [Kuo 2008]
Application in Helicobacter pylori: medicine (enzyme represents a potential target for developing new antibiotics) [Kuo 2008]
Names used in Helicobacter pylori: undecaprenyl pyrophosphate synthase [Kuo 2008]; UPPs [Kuo 2008]

Protein in Streptococcus pneumoniae: studied in [Lee 2010]; uppS (Q97SR4) (gene uppS) [Teng 2012]; uppS (Q8DRB3) [Danley 2015]
Reaction and mechanism in Streptococcus pneumoniae: (2E,6E)-farnesyl diphosphate + 8 isopentenyl diphosphate = 8 diphosphate + ditrans,octacis-undecaprenyl diphosphate (catalytic mechanism, overview) [Teng 2012]
Natural substrates and products in Streptococcus pneumoniae: (2E,6E)-farnesyl diphosphate + 8 isopentenyl diphosphate -> 8 diphosphate + ditrans,octacis-undecaprenyl diphosphate [Teng 2012, Danley 2015]
Substrates and products in Streptococcus pneumoniae: (2E,6E)-farnesyl diphosphate + 8 isopentenyl diphosphate -> 8 diphosphate + ditrans,octacis-undecaprenyl diphosphate [Lee 2010]; N-(4-benzoylphenyl)-4-hydroxy-2-oxo-5-phenethyl-2,5-dihydro-1H-pyrrole-3-carboxamide + isopentenyl diphosphate -> ? (Photo-probe) [Lee 2010]
Metals and ions in Streptococcus pneumoniae: Mg2+ [Lee 2010]; Mg2+ (required, structures of Mg2+ binding of wild-type and mutant UPPS, overview) [Teng 2012]; Mg2+ (required) [Danley 2015]
Inhibitors (-) in Streptococcus pneumoniae: (2E,6E)-farnesyl thiodiphosphate (substrate analogue) [Lee 2010]; (4aS,8aS)-4-hydroxy-2-oxo-1,2,4a,5,6,7,8,8a-octahydro[1,6]naphthyridine-3-carboxylic acid (4-piperidin-1-ylphenyl)amide [Lee 2010]; 5-benzyl-4-hydroxy-5-methyl-2-oxo-2,5-dihydro-1H-pyrrole-3-carboxylic acid (4-cyclohexylphenyl)amide [Lee 2010]; isopentyl thiodiphosphate (substrate analogue) [Lee 2010]; tetramic acids are selective and potent inhibitors of UPPS [Lee 2010]; dihydropyridin-2-one [Teng 2012]; tetramic acid (binding structure, overview) [Teng 2012]; tetronic acid [Teng 2012]; 3-(2-chlorophenyl)-N-(4-isopropylphenyl-5-methylisoxazole-4-carboxamide) (i.e. UK-106051, a drug-like UPPs inhibitor, UK-106051 binds to a site in the middle of this binding cleft. Substrates FPP and IPP cannot bind simultaneously to UPPs-inhibitor binary complexes) [Danley 2015]
IC50 in Streptococcus pneumoniae: 0.00063 mM for 5-benzyl-4-hydroxy-5-methyl-2-oxo-2,5-dihydro-1H-pyrrole-3-carboxylic acid (4-cyclohexylphenyl)amide (pH 7.3, temperature not specified in the publication, N-(4-benzoylphenyl)-4-hydroxy-2-oxo-5-phenethyl-2,5-dihydro-1H-pyrrole-3-carboxamide as substrate) [Lee 2010]; 0.0003 mM for tetramic acid (pH and temperature not specified in the publication) [Teng 2012]; 0.00005 mM for 3-(2-chlorophenyl)-N-(4-isopropylphenyl-5-methylisoxazole-4-carboxamide) (pH 7.5, 37°C) [Danley 2015]
Function in Streptococcus pneumoniae: physiological function (the enzyme is an essential enzyme in a key bacterial cell wall synthesis pathway. It catalyzes the consecutive condensations of isopentenyl diphosphate groups on to a trans-farnesyl diphosphate to produce the C55 isoprenoid undecaprenyl diphosphate) [Danley 2015]
pH optimum in Streptococcus pneumoniae: 7.5 (assay at) [Danley 2015]
Temperature optimum in Streptococcus pneumoniae: 37 °C (assay at) [Danley 2015]
Crystal structure in Streptococcus pneumoniae: purified recombinant enzyme free or in complex with substrate (2E,6E)-farnesyl diphosphate, X-ray diffraction structure determination and analysis at resolutions of 2.2 A and 2.1A, respectively [Danley 2015]
Cloning in Streptococcus pneumoniae: expressed in Escherichia coli [Lee 2010]; gene uppS, recombinant His-tagged enzyme expression in Escherichia coli strain BL21 [Danley 2015]
Purification in Streptococcus pneumoniae: recombinant His-tagged enzyme from Escherichia coli strain BL21 by nickel affinity chromatography and gel filtration [Danley 2015]
Names used in Streptococcus pneumoniae: undecaprenyl pyrophosphate synthase [Lee 2010, Danley 2015]; UPPs [Lee 2010, Teng 2012, Danley 2015]; undecaprenyl diphosphate synthase [Teng 2012]

References:
[Muth 1984] Muth, J.D.; Allen, C.M. Undecaprenyl pyrophosphate synthetase from Lactobacillus plantarum: a dimeric protein (1984), Arch. Biochem. Biophys., 230, 49-60.
[Takahashi 1982] Takahashi, I.; Ogura, K. Prenyltransferases of Bacillus subtilis: undecaprenyl pyrophosphate synthetase and geranylgeranyl pyrophosphate synthetase (1982), J. Biochem., 92, 1527-1537.
[Allen 1985] Allen, C.M. Purification and characterization of undecaprenylpyrophosphate synthetase (1985), Methods Enzymol., 110, 281-299.
[Keenan 1974] Keenan, M.V.; Allen, C.M. Characterization of undecaprenyl pyrophosphate synthetase from Lactobacillus plantarum (1974), Arch. Biochem. Biophys., 161, 375-383.
[Baba 1984] Baba, T.; Allen, C.M. Inactivation of undecaprenylpyrophosphate synthetase with a photolabile analogue of farnesyl pyrophosphate (1984), Biochemistry, 23, 1312-1322.
[Allen 1976] Allen, C.M.; Keenan, M.V.; Sack, J. Lactobacillus plantarum undecaprenyl pyrophosphate synthetase: purification and reaction requirements (1976), Arch. Biochem. Biophys., 175, 236-248.
[Baba 1978] Baba, T.; Allen, C.M. Substrate specificity of undecaprenyl pyrophosphate synthetase from Lactobacillus plantarum (1978), Biochemistry, 17, 5598-5604.
[Allen 1977] Allen, C.M.; Muth, J.D. Lipid activation of undecaprenyl pyrophosphate synthetase from Lactobacillus plantarum (1977), Biochemistry, 16, 2908-2915.
[Kuo 2008] Kuo, C.; Guo, R.; Lu, I.; Liu, H.; Wu, S.; Ko, T.; Wang, A.H.; Liang, P. Structure-based inhibitors exhibit differential activities against Helicobacter pylori and Escherichia coli undecaprenyl pyrophosphate synthases (2008), J. Biomed. Biotechnol., 2008, 841312.
[Lee 2010] Lee, L.V.; Granda, B.; Dean, K.; Tao, J.; Liu, E.; Zhang, R.; Peukert, S.; Wattanasin, S.; Xie, X.; Ryder, N.S.; Tommasi, R.; Deng, G. Biophysical investigation of the mode of inhibition of tetramic acids, the allosteric inhibitors of undecaprenyl pyrophosphate synthase (2010), Biochemistry, 49, 5366-5376.
[Ohnuma 1989] Ohnuma, S.; Koyama, T.; Ogura, K. Kinetic studies on the prenyl chain elongation by undecaprenyl diphosphate synthase with artificial substrate homologues (1989), FEBS Lett., 257, 71-74.
[Teng 2012] Teng, K.; Liang, P. Structures, mechanisms and inhibitors of undecaprenyl diphosphate synthase: A cis-prenyltransferase for bacterial peptidoglycan biosynthesis (2012), Bioorg. Chem., 43, 51-57.
[Inaoka 2012] Inaoka, T.; Ochi, K. Undecaprenyl pyrophosphate involvement in susceptibility of Bacillus subtilis to rare earth elements (2012), J. Bacteriol., 194, 5632-5637.
[Lee 2013] Lee, Y.; Helmann, J. Reducing the level of undecaprenyl pyrophosphate synthase has complex effects on susceptibility to cell wall antibiotics (2013), Antimicrob. Agents Chemother., 57, 4267-4275.
[Danley 2015] Danley, D.E.; Baima, E.T.; Mansour, M.; Fennell, K.F.; Chrunyk, B.A.; Mueller, J.P.; Liu, S.; Qiu, X. Discovery and structural characterization of an allosteric inhibitor of bacterial cis-prenyltransferase (2015), Protein Sci., 24, 20-26.
[Czarny 2016] Czarny, T.L.; Brown, E.D. A small-molecule screening platform for the discovery of inhibitors of undecaprenyl diphosphate synthase (2016), ACS Infect. Dis., 2, 489-499 .